Relations of Homo sapiens HMGN3 in Comparative Toxicogenomics Database, through Pathway Commons
This database curates links between chemicals and genes. Its gene-to-gene pairs are inferred by rule, often only because both genes are linked to the same chemical, so the cited papers may not show a direct effect.

HMGN3 has its expression controlled by FGF2 [PMID 37664457]; HMGN3-AS1 [PMID 33656867].
HMGN3 has its state changed by AQP7 [PMID 11972053, 32406909]; AQP9 [PMID 11972053, 19341753, 32406909]; AS3MT [PMID 28537708, 32406909]; CTSL [PMID 23968587, 32406909]; GSTO1 [PMID 16930657, 32406909]; PNP [PMID 12928150, 19248796, 32406909]; SLCO1B1 [PMID 16479312, 32406909].
HMGN3 is affected by (-)-epigallocatechin 3-gallate [PMID 22079256]; 17beta-estradiol [PMID 23019147]; 4,4'-sulfonyldiphenol [PMID 34186270]; Enterolactone [PMID 19167446]; FR900359 [PMID 37730182]; Lactic Acid [PMID 30851411]; N(alpha)-methyl-L-tryptophan [PMID 31054353]; acrylamide [PMID 32763439]; aflatoxin B1 [PMID 27153756]; aflatoxin M1 [PMID 30928695]; all-trans-retinoic acid [PMID 17218384, 33167477]; aristolochic acid A [PMID 33212167]; arsenite(3-) [PMID 32406909]; azathioprine [PMID 22623647]; benzo[a]pyrene [PMID 27901495]; bisphenol A [PMID 25181051, 30903817, 33376534, 34186270, 37664457]; cisplatin [PMID 21858171]; cobalt dichloride [PMID 19320972, 19376846]; copper(II) sulfate [PMID 19549813]; coumestrol [PMID 19167446]; cyclosporin A [PMID 20106945, 25562108, 27989131]; dicrotophos [PMID 28302478]; doxorubicin [PMID 29803840]; ivermectin [PMID 32959892]; leflunomide [PMID 28988120].
HMGN3 is affected by methylparaben [PMID 31745603]; ozone [PMID 35430440]; paracetamol [PMID 29067470]; piroxicam [PMID 21858171]; potassium chromate [PMID 22079256]; progesterone [PMID 18070364]; quercetin [PMID 21632981, 30152185]; silicon dioxide [PMID 25895662]; sodium arsenite [PMID 22714537, 28595984]; sunitinib [PMID 31533062]; valproic acid [PMID 21427059, 23179753, 25979313, 29154799].
HMGN3 is in a complex with G3BP1.